Sts (MGI:MGI:98438)
Organism: Mus musculus
Type: Gene Ontology causal activity model

Annotated activities:
- Sts has sulfuric ester hydrolase activity [PMID 15962010]